Reaction catalysed:
- ATP + D-alanine + alanyl-poly(glycerolphosphate) = ADP + phosphate + D-alanyl-alanyl-poly(glycerolphosphate)

This is EC 6.3.2.16, D-alanine--alanyl-poly(glycerolphosphate) ligase.
Other names: D-alanine:membrane-acceptor ligase; D-alanyl-alanyl-poly(glycerolphosphate) synthetase
Class: Ligases (EC 6.-.-.-) > Forming carbon-nitrogen bonds (EC 6.3.-.-) > Acid--amino-acid ligases (peptide synthases) (EC 6.3.2.-)
Comments:
- Involved in the synthesis of teichoic acids.
